EC 4.6.1.2: guanylate cyclase (BRENDA) (part 5 of 20)
Reaction: GTP = 3',5'-cyclic GMP + diphosphate

Substrates and products (continued):
- GTP -> 3',5'-cyclic GMP + diphosphate (the membrane embedded protein converts GTP into cGMP in many cell types upon green light stimulation whereas it is totally inactive in the dark. In contrast to membrane embedded protein, for both purified enzyme a significant dark activity is detected and the cGMP production increases linearly with substrate concentration); Catenaria anguillulae, Catenaria anguillulae PL171 [Scheib 2018]
- GTP -> 3',5'-cyclic-GMP + diphosphate; Rattus norvegicus, Homo sapiens, Bos taurus, Arabidopsis thaliana, Mus musculus [Haase 2010, Baskaran 2011a, Ramanathan 2011, Shpakov 2010, Makino 2011, Kwezi 2011, Robinson 2011, Ashton 2011, Gong 2011]
- GTP -> 3',5'-cyclic-GMP + diphosphate (isozyme RetGC1 contributes 23-28% to the maximal cGMP synthesis rate in mouse rod outer segments. The activity of isozyme RetGC2 is about 5times lower than isozyme RetGC1); Mus musculus [Peshenko 2011]
- GTP => 3',5'-cyclic GMP + diphosphate; Bos taurus [White 1974]
- GTPgammaS -> ?; Bos taurus [Alfonzo 2006]
- guanosine 5'-beta,gamma-methylene triphosphate -> ?; Bos taurus [Yazawa 2006]
- guanosine-5'-[alpha,beta-methylene]triphosphate -> ?; Rattus norvegicus [Winger 2007]
- guanyl-(beta,gamma-methylene)-diphosphate -> ?; Rattus norvegicus [Nakane 1978]
- guanyl-imidodiphosphate -> ?; Rattus norvegicus [Nakane 1978]
- UTP -> 3',5'-cyclic UMP + diphosphate; Bos taurus, Homo sapiens [Gille 2004, Baehre 2014]

Cofactors:
- ATP (ATP activates guanylyl cyclase isoforms GC-A and GC-B. 0.01 mM Go6976 increases the potency of ATP for isoform GC-B 4fold); Homo sapiens [Robinson 2011]
- ATP (activates at lower concentrations ,0.1 mM); Bos taurus [Gorczyca 1994, Krishnan 1978]
- Calmodulin (activation in presence of Ca2+); Tetrahymena pyriformis [Nagao 1987]
- heme; Bos taurus, Mus musculus, Caldanaerobacter subterraneus subsp. tengcongensis, Homo sapiens, Rattus norvegicus, Sus scrofa, Oryctolagus cuniculus, Canis lupus familiaris, Ovis aries, Rhyacophila dorsalis, Manduca sexta [Russwurm 2005, Zhou 2008a, Capece 2008, Hoenicka 2008, Fernandes 2008, Mayer 2008, Baskaran 2011a, Robinson 2011, Secca 2011, Gong 2011, Baskaran 2011b, Purohit 2013]
- heme (NO binding to the ferrous heme of sGCbeta breaks the proximal His-heme iron bond, initiating a series of structural changes that project through the heterodimer CC domains to the catalytic domains, resulting in an increased cGMP synthesis activity. If the sGC heme becomes oxidized to the ferric state, it is no longer activated by NO and is also more prone to dissociate from the sGC. Thus, to function in NO-cGMP signaling cascades, sGCbeta must acquire heme, form a heterodimer with sGCalpha, and maintain its heme in the ferrous state. Heme insertion by cytosolic chaperone Hsp90 as part of the maturation process of the sGC heterodimer, detailed overview. Heme insertion triggers Hsp90 dissociation from sGCbeta1, and this allows it to bind an sGCalpha1 subunit to form the mature sGC heterodimer); Mammalia [Stuehr 2021]
- heme (NO-independent, heme-dependent soluble guanylate cyclase); Homo sapiens [Stasch 2009]
- heme (hallmark of sGC activation by NO is the release of beta1 His105 from the heme, leading to allosteric stimulation of cyclase activity); Manduca sexta [Hu 2008]
- heme (heat shock protein 90 is required to drive heme insertion into the enzyme and complete ist maturation); Rattus norvegicus [Ghosh 2012]
- heme (heme depletion leads to inhibition of enzyme activation by NO); Bos taurus [Mingone 2008]
- heme (heme domain is localized to the N-terminal 194 residues of the beta1 subunit. Characterization of the minimum functional ligand-binding heme domain derived from soluble guanylate cyclase); Rattus norvegicus [Karow 2005]
- heme (in soluble guanylate cyclases); Chlamydomonas reinhardtii [Winger 2008]
- heme (one heme per heterodimer); Bos taurus, Homo sapiens [Mathis 2008, Emmons 2009]
- heme (sGC is a hemoprotein); Rattus norvegicus [Derbyshire 2008]
- heme (the enzyme possesses a heme-containing beta subunit); Homo sapiens [Ramanathan 2011]
- heme (the weak Fe2+-proximal His bond is a key determinant for the low O2 affinity of the heme moiety of soluble guanylate cyclase); Bos taurus [Makino 2011]
- tin(IV) protophorphyrin IX (2+) (activation); Bos taurus [Serfass 1998]
- zinc (II) protophorphyrin IX (activation at nM concentrations); Bos taurus [Serfass 1998]

Metals and ions:
- NO- and haem-independent soluble guanylate cyclase; Homo sapiens [Schmidt 2009]
- NO-independent, heme-dependent soluble guanylate cyclase; Homo sapiens [Stasch 2009]
- Ca2+; Rattus norvegicus, Bos taurus, Danio rerio [Duda 2008, Yazawa 2006, Raetscho 2009]
- Ca2+ (Ca2+-dependent negative feedback control mediated by guanylate-activating proteins); Bos taurus [Hwang 2003]
- Ca2+ (activates, is required for activation of the retinal enzyme by cone-specific calcium sensor guanylate cyclase activating protein 4); Bos taurus, Danio rerio [Behnen 2009]
- Ca2+ (activation at 0.05 mM); Rattus norvegicus [Craven 1976]
- Ca2+ (activation of soluble enzyme); Rattus norvegicus, Bos taurus [Craven 1976, White 1974, Chrisman 1975, Bocanera 1999]
- Ca2+ (dose-dependent stimulation); Leishmania donovani [Karmakar 2006]
- Ca2+ (modulates the membrane guanylate cyclase transduction machinery by both inhibiting and stimulating it involving the guanylate cyclae, the guanylate cyclase activating protein type 1, S100B, and neurocalcin delta, mechanism, overview); Homo sapiens [Jankowska 2008]
- Ca2+ (the two neuronal calcium sensors, GCAP1 and GCAP2, confer Ca2+ sensitivity to guanylyl cyclase activity); Mus musculus [Makino 2008]
- CO (carbon monoxide is a modulator of neurotransmission in cardiac ganglia and in neural control of the adult human heart); Homo sapiens [Singh 2009]
- CO (competitive binding, off rates are reduced by YC-1, but YC-1 stimulation of CO binding is unaltered for the heme-intact portion of both mutated proteins, CO release from msGC-NT1-CO is measured in a stopped-flow device by replacement with NO, which binds more quickly and tightly to the enzyme, overview); Manduca sexta [Hu 2008]
- Fe2+; Bos taurus, Caldanaerobacter subterraneus subsp. tengcongensis [Yazawa 2006, Vermehren 2006]
- Fe2+ (Gyc-88E(1-597) is a Fe(II)-O2 complex); Drosophila melanogaster [Huang 2007]
- Fe2+ (L1 H-NOX forms a temperature-independent 5-coordinate FeII-NO complex, L2 H-NOX forms a temperature-dependent mixture of 5- and 6-coordinate FeII-NO complexes); Legionella pneumophila [Boon 2006]
- Fe2+ (beta2 homodimer forms a five-coordinate Fe(II)-NO-complex); Rattus norvegicus [Poulos 2006]
- Fe2+ (forms a temperature-dependent mixture of 5- and 6-coordinate FeII-NO complexes); Nostoc punctiforme [Boon 2006]
- Fe2+ (ligands of the form XO can bind to the heme Fe in either a linear or bent configuration); Homo sapiens, Bos taurus [Poulos 2006]
- Fe2+ (part of the heme cofactor, analysis of the Fe-NO conformation, overview); Rattus norvegicus [Derbyshire 2008]
- Mg2+; Dictyostelium discoideum, Tetrahymena pyriformis, Bos taurus, Rattus norvegicus, Homo sapiens, Mus musculus, Escherichia coli, Leishmania donovani, Arabidopsis thaliana, Danio rerio, Manduca sexta, Oryctolagus cuniculus [Janssens 1988, Nagao 1987, Gerzer 1981, Zwiller 1981, Fleischman 1979, Braughler 1979, Asano 1977, Durham 1976, Macchia 1975, Boehme 1974, White 1974, Chrisman 1975, Hoenicka 1999, Bruene 1990, Ivanova 1990, Stone 1994, Aparicio 1995, Gille 2004, Woodard 2006, Karmakar 2006, Kwezi 2007, Mingone 2008, Knorr 2008, Rosenzweig 2009, Derbyshire 2008]
- Mg2+; further papers [Raetscho 2009, Bolin 2009, Hu 2008, Hartmann 2008, Murthy 2008, Mayer 2008, Kollau 2009, Sun 2009, Emmons 2009, Toque 2008]
- Mg2+ (272% activity at 10 mM); Tetrahymena pyriformis [Shpakov 2012]
- Mg2+ (activates); Homo sapiens [Seeger 2014]
- Mg2+ (activates up to 2 mM, in the presence of small amounts of Mn2+ activation increases dramatically); Bos taurus [Alfonzo 2006]
- Mg2+ (dependent on); Arabidopsis thaliana [Kwezi 2011]
- Mg2+ (guanylyl cyclase GCA is about 5fold more active with optimal Mg2+ concentrations than with optimal Mn2+ concentrations); Dictyostelium discoideum [Veltman 2004]
- Mg2+ (maximal activity at 1-2 mM, 5fold lower activity than with Mn2+); Dictyostelium sp. [Roelofs 2002]
- Mg2+ (one Mg2+ is primarily associated with the enzyme and the second is directly bound to the alpha, beta and gamma phosphates of GTP); Bos taurus [Serfass 2001]
- Mg2+ (physiological cofactor. Like the full-length enzyme, the alphacatbetacat complex is more active in presence of Mn2+ as compared to the physiological cofactor); Rattus norvegicus [Winger 2005]
- Mg2+ (predominantly active with Mg2+/GTP); Dictyostelium discoideum [Roelofs 2002]
- Mg2+ (required); Bos taurus, Homo sapiens [Mathis 2008, Robinson 2011, Allerston 2013]
- Mg2+ (sGC requires a cation cofactor); Ipomoea nil [Szmidt-Jaworska 2008]
- Mg2+ (soluble guanylyl cyclase sGC is about 6fold more active with 2 mM Mn2+ than with 2 mM Mg2+); Dictyostelium discoideum [Veltman 2004]
- Mn2+; Arbacia punctulata, Tetrahymena pyriformis, Bos taurus, Rattus norvegicus, Homo sapiens, Mus musculus, Escherichia coli, Caulobacter vibrioides, Caldanaerobacter subterraneus subsp. tengcongensis [Ramarao 1988, Nagao 1987, Gerzer 1981, Zwiller 1981, Spruill 1979, Fleischman 1979, Braughler 1979, Garbers 1979, Tsai 1978, Nakane 1978, Krishnan 1978, Asano 1977, Craven 1976, Garbers 1976, Durham 1976, Neer 1975, Macchia 1975, De Jonge 1975, Boehme 1974, White 1974, Chrisman 1975, Hakki 1990, Sun 1974, Hardman 1969, Hoenicka 1999]
- Mn2+; further papers [Koch 1991, Bruene 1990, Ivanova 1990, Bocanera 1999, Chhajlani 1989, Tomita 1997, Yazawa 2006, Martin 2006, Alfonzo 2006, Kumar 2009]
- Mn2+ (841% activity at 10 mM); Tetrahymena pyriformis [Shpakov 2012]
- Mn2+ (Mn2+-stimulated synthesis of cGMP is independent of IFNgamma/TNFalpha in astrocytes); Mus musculus [Moreno 2008]
- Mn2+ (activates); Bos taurus [Gille 2004]
- Mn2+ (dependent on); Arabidopsis thaliana [Kwezi 2011]
- Mn2+ (guanylyl cyclase GCA is about 5fold more active with optimal Mg2+ concentrations than with optimal Mn2+ concentrations); Dictyostelium discoideum [Veltman 2004]
- Mn2+ (like the full-length enzyme, the alphacatbetacat complex is more active in presence of Mn2+ as compared to the physiological cofactor); Rattus norvegicus [Winger 2005]
- Mn2+ (maximal activity at 1-2 mM); Dictyostelium sp. [Roelofs 2002]
- Mn2+ (most effective, Mg2+ activates to 1% of the activity with Mn2+); Chlamydomonas reinhardtii [Winger 2008]
- Mn2+ (required for activity); Homo sapiens [Baehre 2014]
- Mn2+ (sGC requires a cation cofactor); Ipomoea nil [Szmidt-Jaworska 2008]
- Mn2+ (soluble guanylyl cyclase sGC is about 6fold more active with 2 mM Mn2+ than with 2 mM Mg2+); Dictyostelium discoideum [Veltman 2004]
- Mn2+ (supports only 30% of Mg2+-dependent activity); Dictyostelium discoideum [Roelofs 2002]
- Mn2+ (the recombinant enzyme shows substantially low level of activity when Mg2+ is replaced with Mn2+); Leishmania donovani [Karmakar 2006]
- NaN3 (activation); Rattus norvegicus [Craven 1976]
- NaNO3 (activation); Rattus norvegicus [Craven 1976]

References:
[Janssens 1988] Janssens, P.M.V.; de Jong, C.C.C. A magnesium-dependent guanylate cyclase in cell-free preparations of Dictyostelium discoideum (1988), Biochem. Biophys. Res. Commun., 150, 405-411.
[Ramarao 1988] Ramarao, C.S.; Garbers, D.L. Purification and properties of the phosphorylated form of guanylate cyclase (1988), J. Biol. Chem., 263, 1524-1529.
[Nagao 1987] Nagao,S.; Nozawa, Y. Properties of digitonin-solubilized calmodulin-dependent guanylate cyclase from the plasma membranes of Tetrahymena pyriformis NT-1 cells (1987), Arch. Biochem. Biophys., 252, 179-187.
[Gorczyca 1994] Gorczyca, W.A.; VanHooser, J.P.; Palczewski, K. Nucleotide inhibitors and activators of retinal guanylyl cyclase (1994), Biochemistry, 33, 3217-3222.
[Gerzer 1981] Gerzer, R.; Hofmann, F.; Schultz, G. Purification of a soluble, sodium-nitroprusside-stimulated guanylate cyclase from bovine lung (1981), Eur. J. Biochem., 116, 479-486.
[Zwiller 1981] Zwiller, J.; Basset, P.; Mandel, P. Rat brain guanylate cyclase. Purification, amphiphilic properties and immunological characterization (1981), Biochim. Biophys. Acta, 658, 64-75.
[Spruill 1979] Spruill, W.A.; Steiner, A.L.; Earp, H.S. Characterization of rat testicular guanylate cyclase during development (1979), Biochim. Biophys. Acta, 587, 484-494.
[Fleischman 1979] Fleischman, D.; Denisevich, M. Guanylate cyclase of isolated bovine retinal rod axonemes (1979), Biochemistry, 18, 5060-5066.
[Braughler 1979] Braughler, J.M.; Mittal, C.K.; Murad, F. Purification of soluble guanylate cyclase from rat liver (1979), Proc. Natl. Acad. Sci. USA, 76, 219-222.
[Garbers 1979] Garbers, D.L. Purification of soluble guanylate cyclase from rat lung (1979), J. Biol. Chem., 254, 240-243.
[Tsai 1978] Tsai, S.C.; Manganiello, V.C.; Vaughan, M. Purification of guanylate cyclase from rat liver supernatant (1978), J. Biol. Chem., 253, 8452-8457.
[Nakane 1978] Nakane, M.; Deguchi, T. Purification and properties of guanylate cyclase from the synaptosomal soluble fraction of rat brain (1978), Biochim. Biophys. Acta, 525, 275-285.
[Krishnan 1978] Krishnan, N.; Fletcher, R.T.; Chader, G.J.; Krishna, G. Characterization of guanylate cyclase of rod outer segments of the bovine retina (1978), Biochim. Biophys. Acta, 523, 506-515.
[Asano 1977] Asano, T.; Hidaka, H. Purification of guanylate cyclase from human platelets and effect of arachidonic acid peroxide (1977), Biochem. Biophys. Res. Commun., 78, 910-918.
[Craven 1976] Craven, P.A.; DeRubertis, F.R. Properties and subcellular distribution of guanylate cyclase activity in rat renal medulla: correlation with tissue content of guanosine 3 ,5 -monophosphate (1976), Biochemistry, 15, 5131-5137.
[Garbers 1976] Garbers, D.L. Sea urchin sperm guanylate cyclase. Purification and loss of cooperativity (1976), J. Biol. Chem., 251, 4071-4077.
[Durham 1976] Durham, J.P. Guanylate cyclase: assay and properties of the particulate and supernatant enzymes in mouse parotid (1976), Eur. J. Biochem., 61, 535-544.
[Neer 1975] Neer, E.J.; Sukiennnik, E.A. Guanylate cyclase from the rat renal medulla. Physical properties and comparison with adenylate cyclase (1975), J. Biol. Chem., 250, 7905-7909.
[Macchia 1975] Macchia, V.; Varrone, S.; Weissbach, H.; Miller, D.L.; Pastan, I. Guanylate cyclase in Escherichia coli. Purification and properties (1975), J. Biol. Chem., 250, 6214-6217.
[De Jonge 1975] De Jonge, H.R. Properties of guanylate cyclase and levels of cyclic GMP in rat small intestinal villous and crypt cells (1975), FEBS Lett., 55, 143-152.
[Boehme 1974] Boehme, E.; Jung, R.; Mechler, I. Guanylate cyclase in human platelets (1974), Methods Enzymol., 38C, 199-202.
[White 1974] White, A.A.; Zenser, T.V. Preparation and characterization of guanylate cyclase from bovine lung (1974), Methods Enzymol., 38C, 192-195.
[Chrisman 1975] Chrisman, T.D.; Garbers, D.L.; Parks, M.A.; Hardman, J.G. Characterization of particulate and soluble guanylate cyclases from rat lung (1975), J. Biol. Chem., 250, 374-381.
[Hakki 1990] Hakki, S.; Sitaramayya, A. Guanylate cyclase from bovine rod outer segments: solubilization, partial purification, and regulation by inorganic pyrophosphate (1990), Biochemistry, 29, 1088-1094.
[Sun 1974] Sun, I.C.; Shapiro, L.; Rosen, O.M. Purification and characterization of guanylate cyclase from Caulobacter crescentus (1974), Biochem. Biophys. Res. Commun., 61, 193-203.
[Hardman 1969] Hardman, J.C.; Sutherland, E.W. Guanyl cyclase, an enzyme catalyzing the formation of guanosine 3 ,5 -monophosphate from guanosine trihosphate (1969), J. Biol. Chem., 244, 6363-6370.
[Hoenicka 1999] Hoenicka, M.; Becker, E.M.; Apeler, H.; Sirichoke, T.; Schroeder, H.; Gerzer, R.; Stasch, J.P. Purified soluble guanylyl cyclase expressed in a baculovirus/Sf9 system: stimulation by YC-1, nitric oxide, and carbon monoxide (1999), J. Mol. Med., 77, 14-23.
[Serfass 1998] Serfass, L.; Burstyn, J.N. Effect of heme oxygenase inhibitors on soluble guanylyl cyclase activity (1998), Arch. Biochem. Biophys., 359, 8-16.
[Koch 1991] Koch, K.W. Purification and identification of photoreceptor guanylate cyclase (1991), J. Biol. Chem., 266, 8634-8637.
[Bruene 1990] Bruene, B.; Schmidt, K.U.; Ullrich, V. Activation of soluble guanylate cyclase by carbon monoxide and inhibition by superoxide anion (1990), Eur. J. Biochem., 192, 683-688.
[Ivanova 1990] Ivanova, K.; Heim, J.M.; Gerzer, R. Kinetic characterization of atrial natriuretic factor-sensitive particulate guanylate cyclase (1990), Eur. J. Pharmacol., 189, 317-326.
[Bocanera 1999] Bocanera, L.V.; Martinetto, H.; Flawia, M.M.; Pisarev, M.A. Partial characterization of guanylyl cyclase activity in calf thyroid (1999), Endocr. Res., 25, 215-228.
[Stone 1994] Stone, J.R.; Marletta, M.A. Soluble guanylate cyclase from bovine lung: activation with nitric oxide and carbon monoxide and spectral characterization of the ferrous and ferric states (1994), Biochemistry, 33, 5636-5640.
[Aparicio 1995] Aparicio, J.G.; Applebury, M.L. The bovine photoreceptor outer segment guanylate cyclase: purification, kinetic properties, and molecular size (1995), Protein Expr. Purif., 6, 501-511.
[Chhajlani 1989] Chhajlani, V.; Axelsson, K.; Ahlner, J.; Wikberg, J.E.S. Purification of soluble guanylate cyclase enzyme from human platelets (1989), Biochem. Int., 19, 1039-1044.
[Tomita 1997] Tomita, T.; Tsuyama, S.; Imai, Y.; Kitagawa, T. Purification of bovine soluble guanylate cyclase and ADP-ribosylation on its small subunit by bacterial toxins (1997), J. Biochem., 122, 531-536.
[Serfass 2001] Serfass, L.; Carr, H.S.; Aschenbrenner, L.M.; Burstyn, J.N. Calcium ion downregulates soluble guanylyl cyclase activity: Evidence for a two-metal ion catalytic mechanism (2001), Arch. Biochem. Biophys., 387, 47-56.
[Hwang 2003] Hwang, J.Y.; Lange, C.; Helten, A.; Hoeppner-Heitmann, D.; Duda, T.; Sharma, R.K.; Koch, K.W. Regulatory modes of rod outer segment membrane guanylate cyclase differ in catalytic efficiency and Ca2+-sensitivity (2003), Eur. J. Biochem., 270, 3814-3821.
[Roelofs 2002] Roelofs, J.; Van Haastert, P.J.M. Characterization of two unusual guanylyl cyclases from Dictyostelium (2002), J. Biol. Chem., 277, 9167-9174.
[Karow 2005] Karow, D.S.; Pan, D.; Davis, J.H.; Behrends, S.; Mathies, R.A.; Marletta, M.A. Characterization of functional heme domains from soluble guanylate cyclase (2005), Biochemistry, 44, 16266-16274.
[Winger 2005] Winger, J.A.; Marletta, M.A. Expression and characterization of the catalytic domains of soluble guanylate cyclase: interaction with the heme domain (2005), Biochemistry, 44, 4083-4090.
[Gille 2004] Gille, A.; Lushington, G.H.; Mou, T.C.; Doughty, M.B.; Johnson, R.A.; Seifert, R. Differential inhibition of adenylyl cyclase isoforms and soluble guanylyl cyclase by purine and pyrimidine nucleotides (2004), J. Biol. Chem., 279, 19955-19969.
[Russwurm 2005] Russwurm, M.; Koesling, D. Purification and characterization of NO-sensitive guanylyl cyclase (2005), Methods Enzymol., 396, 492-501.
[Veltman 2004] Veltman, D.M.; Bosgraaf, L.; van Haastert, P.J.M. Unusual guanylyl cyclases and cGMP signaling in Dictyostelium discoideum (2004), Vitam. Horm., 69, 95-115.
[Woodard 2006] Woodard, G.E.; Zhao, J.; Rosado, J.A. Different effect of ATP on ANP receptor guanylyl cyclase in spontaneously hypertensive and normotensive rats (2006), Acta Physiol. (Oxf.), 188, 195-206.
[Duda 2008] Duda, T.; Sharma, R.K. ONE-GC membrane guanylate cyclase, a trimodal odorant signal transducer (2008), Biochem. Biophys. Res. Commun., 367, 440-445.
[Huang 2007] Huang, S.H.; Rio, D.C.; Marletta, M.A. Ligand binding and inhibition of an oxygen-sensitive soluble guanylate cyclase, Gyc-88E, from Drosophila (2007), Biochemistry, 46, 15115-15122.
[Poulos 2006] Poulos, T.L. Soluble guanylate cyclase (2006), Curr. Opin. Struct. Biol., 16, 736-743.
[Karmakar 2006] Karmakar, S.; Ukil, A.; Mukherjee, S.; Das, P.K. Regulation of guanylyl cyclase by intracellular Ca2+ in relation to the infectivity of the protozoan parasite, Leishmania donovani (2006), Int. J. Biochem. Cell Biol., 38, 1277-1289.
[Yazawa 2006] Yazawa, S.; Tsuchiya, H.; Hori, H.; Makino, R. Functional characterization of two nucleotide-binding sites in soluble guanylate cyclase (2006), J. Biol. Chem., 281, 21763-21770.
[Boon 2006] Boon, E.M.; Davis, J.H.; Tran, R.; Karow, D.S.; Huang, S.H.; Pan, D.; Miazgowicz, M.M.; Mathies, R.A.; Marletta, M.A. Nitric oxide binding to prokaryotic homologs of the soluble guanylate cyclase beta1 H-NOX domain (2006), J. Biol. Chem., 281, 21892-21902.
[Martin 2006] Martin, E.; Berka, V.; Bogatenkova, E.; Murad, F.; Tsai, A.L. Ligand selectivity of soluble guanylyl cyclase: effect of the hydrogen-bonding tyrosine in the distal heme pocket on binding of oxygen, nitric oxide, and carbon monoxide (2006), J. Biol. Chem., 281, 27836-27845.
[Winger 2007] Winger, J.A.; Derbyshire, E.R.; Marletta, M.A. Dissociation of nitric oxide from soluble guanylate cyclase and heme-nitric oxide/oxygen binding domain constructs (2007), J. Biol. Chem., 282, 897-907.
[Vermehren 2006] Vermehren, A.; Langlais, K.K.; Morton, D.B. Oxygen-sensitive guanylyl cyclases in insects and their potential roles in oxygen detection and in feeding behaviors (2006), J. Insect Physiol., 52, 340-348.
[Alfonzo 2006] Alfonzo, M.J.; de Aguilar, E.P.; de Murillo, A.G.; de Villarroel, S.S.; de Alfonzo, R.G.; Borges, A.; de Becemberg, I.L. Characterization of a G protein-coupled guanylyl cyclase-B receptor from bovine tracheal smooth muscle (2006), J. Recept. Signal Transduct. Res., 26, 269-297.
[Kwezi 2007] Kwezi, L.; Meier, S.; Mungur, L.; Ruzvidzo, O.; Irving, H.; Gehring, C. The Arabidopsis thaliana brassinosteroid receptor (AtBRI1) contains a domain that functions as a guanylyl cyclase in vitro (2007), PLoS ONE, 2, e449.
[Mingone 2008] Mingone, C.J.; Ahmad, M.; Gupte, S.A.; Chow, J.L.; Wolin, M.S. Heme oxygenase-1 induction depletes heme and attenuates pulmonary artery relaxation and guanylate cyclase activation by nitric oxide (2008), Am. J. Physiol. Heart Circ. Physiol., 294, H1244-H1250.
[Zhou 2008a] Zhou, Z.; Pyriochou, A.; Kotanidou, A.; Dalkas, G.; van Eickels, M.; Spyroulias, G.; Roussos, C.; Papapetropoulos, A. Soluble guanylyl cyclase activation by HMR-1766 (ataciguat) in cells exposed to oxidative stress (2008), Am. J. Physiol. Heart Circ. Physiol., 295, H1763-H1771.
[Knorr 2008] Knorr, A.; Hirth-Dietrich, C.; Alonso-Alija, C.; Haerter, M.; Hahn, M.; Keim, Y.; Wunder, F.; Stasch, J.P. Nitric oxide-independent activation of soluble guanylate cyclase by BAY 60-2770 in experimental liver fibrosis (2008), Arzneimittelforschung, 58, 71-80.
[Singh 2009] Singh, S.; Gray, T.; Wurster, R.D. Nitric oxide and carbon monoxide synthesizing enzymes and soluble guanylyl cyclase within neurons of adult human cardiac ganglia (2009), Auton. Neurosci., 145, 93-98.
[Rosenzweig 2009] Rosenzweig, D.H.; Nair, K.S.; Levay, K.; Peshenko, I.V.; Crabb, J.W.; Dizhoor, A.M.; Slepak, V.Z. Interaction of retinal guanylate cyclase with the alpha subunit of transducin: potential role in transducin localization (2009), Biochem. J., 417, 803-812.
[Derbyshire 2008] Derbyshire, E.R.; Gunn, A.; Ibrahim, M.; Spiro, T.G.; Britt, R.D.; Marletta, M.A. Characterization of two different five-coordinate soluble guanylate cyclase ferrous-nitrosyl complexes (2008), Biochemistry, 47, 3892-3899.
[Capece 2008] Capece, L.; Estrin, D.A.; Marti, M.A. Dynamical characterization of the heme NO oxygen binding (HNOX) domain. Insight into soluble guanylate cyclase allosteric transition (2008), Biochemistry, 47, 9416-9427.
[Raetscho 2009] Raetscho, N.; Scholten, A.; Koch, K.W. Expression profiles of three novel sensory guanylate cyclases and guanylate cyclase-activating proteins in the zebrafish retina (2009), Biochim. Biophys. Acta, 1793, 1110-1114.
[Kumar 2009] Kumar, P.; Bolden, G.; Arise, K.K.; Krazit, S.T.; Pandey, K.N. Regulation of natriuretic peptide receptor-A gene expression and stimulation of its guanylate cyclase activity by transcription factor Ets-1 (2009), Biosci. Rep., 29, 57-70.
[Winger 2008] Winger, J.A.; Derbyshire, E.R.; Lamers, M.H.; Marletta, M.A.; Kuriyan, J. The crystal structure of the catalytic domain of a eukaryotic guanylate cyclase (2008), BMC Struct. Biol., 8, 42.
[Hoenicka 2008] Hoenicka, M.; Schmid, C. Cardiovascular effects of modulators of soluble guanylyl cyclase activity (2008), Cardiovasc. Hematol. Agents Med. Chem., 6, 287-301.
[Jankowska 2008] Jankowska, A.; Burczy?ska, B.; Duda, T.; Warchol, J.B. Rod outer segment membrane guanylate cyclase type 1 (ROS-GC1) calcium-modulated transduction system in the sperm (2008), Fertil. Steril., 93, 904-912.
[Bolin 2009] Bolin, C.; Cardozo-Pelaez, F. Characterization of oxidized guanosine 5-triphosphate as a viable inhibitor of soluble guanylyl cyclase (2009), Free Radic. Biol. Med., 46, 828-835.
[Stasch 2009] Stasch, J.P.; Hobbs, A.J. NO-independent, haem-dependent soluble guanylate cyclase stimulators (2009), Handb. Exp. Pharmacol., 191, 277-308.
[Schmidt 2009] Schmidt, H.H.; Schmidt, P.M.; Stasch, J.P. NO- and haem-independent soluble guanylate cyclase activators (2009), Handb. Exp. Pharmacol., 191, 309-339.
[Hu 2008] Hu, X.; Murata, L.B.; Weichsel, A.; Brailey, J.L.; Roberts, S.A.; Nighorn, A.; Montfort, W.R. Allostery in recombinant soluble guanylyl cyclase from Manduca sexta (2008), J. Biol. Chem., 283, 20968-20977.
[Hartmann 2008] Hartmann, M.; Skryabin, B.V.; Mueller, T.; Gazinski, A.; Schroeter, J.; Gassner, B.; Nikolaev, V.O.; Buenemann, M.; Kuhn, M. Alternative splicing of the guanylyl cyclase-A receptor modulates atrial natriuretic peptide signaling (2008), J. Biol. Chem., 283, 28313-28320.
[Makino 2008] Makino, C.L.; Peshenko, I.V.; Wen, X.H.; Olshevskaya, E.V.; Barrett, R.; Dizhoor, A.M. A role for GCAP2 in regulating the photoresponse. Guanylyl cyclase activation and rod electrophysiology in GUCA1B knock-out mice (2008), J. Biol. Chem., 283, 29135-29143.
[Behnen 2009] Behnen, P.; Scholten, A.; Raetscho, N.; Koch, K.W. The cone-specific calcium sensor guanylate cyclase activating protein 4 from the zebrafish retina (2009), J. Biol. Inorg. Chem., 14, 89-99.
[Moreno 2008] Moreno, J.A.; Sullivan, K.A.; Carbone, D.L.; Hanneman, W.H.; Tjalkens, R.B. Manganese potentiates nuclear factor-kappaB-dependent expression of nitric oxide synthase 2 in astrocytes by activating soluble guanylate cyclase and extracellular responsive kinase signaling pathways (2008), J. Neurosci. Res., 86, 2028-2038.
[Murthy 2008] Murthy, K.S. Inhibitory phosphorylation of soluble guanylyl cyclase by muscarinic m2 receptors via Gbetagamma-dependent activation of c-Src kinase (2008), J. Pharmacol. Exp. Ther., 325, 183-189.
[Fernandes 2008] Fernandes, D.; de Sordi, R.; Pacheco, L.K.; Nardi, G.M.; Heckert, B.T.; Villela, C.G.; Lobo, A.R.; Barja-Fidalgo, C.; Assreuy, J. Late but not early inhibition of soluble guanylate cyclase decreases mortality in a rat sepsis model (2008), J. Pharmacol. Exp. Ther., 328, 991-999.
[Szmidt-Jaworska 2008] Szmidt-Jaworska, A.; Jaworski, K.; Kopcewicz, J. Effect of light on soluble guanylyl cyclase activity in Pharbitis nil seedlings (2008), J. Photochem. Photobiol. B Biol., 93, 9-15.
[Mayer 2008] Mayer, B.; Kleschyov, A.L.; Stessel, H.; Russwurm, M.; Munzel, T.; Koesling, D.; Schmidt, K. Inactivation of soluble guanylate cyclase by stoichiometric S-nitrosation (2008), Mol. Pharmacol., 75, 886-891.
[Kollau 2009] Kollau, A.; Beretta, M.; Russwurm, M.; Koesling, D.; Keung, W.M.; Schmidt, K.; Mayer, B. Mitochondrial nitrite reduction coupled to soluble guanylate cyclase activation: lack of evidence for a role in the bioactivation of nitroglycerin (2009), Nitric Oxide, 20, 53-60.
[Sun 2009] Sun, L.; Wang, H.; Hu, J.; Han, J.; Matsunami, H.; Luo, M. Guanylyl cyclase-D in the olfactory CO2 neurons is activated by bicarbonate (2009), Proc. Natl. Acad. Sci. USA, 106, 2041-2046.
[Mathis 2008] Mathis, K.J.; Emmons, T.L.; Curran, D.F.; Day, J.E.; Tomasselli, A.G. High yield purification of soluble guanylate cyclase from bovine lung (2008), Protein Expr. Purif., 60, 58-63.
[Emmons 2009] Emmons, T.L.; Mathis, K.J.; Shuck, M.E.; Reitz, B.A.; Curran, D.F.; Walker, M.C.; Leone, J.W.; Day, J.E.; Bienkowski, M.J.; Fischer, H.D.; Tomasselli, A.G. Purification and characterization of recombinant human soluble guanylate cyclase produced from baculovirus-infected insect cells (2009), Protein Expr. Purif., 65, 133-139.
[Toque 2008] Toque, H.A.; Antunes, E.; Teixeira, C.E.; De Nucci, G. Increased cyclic guanosine monophosphate synthesis and calcium entry blockade account for the relaxant activity of the nitric oxide-independent soluble guanylyl cyclase stimulator BAY 41-2272 in the rabbit penile urethra (2008), Urology, 72, 711-715.
[Haase 2010] Haase, N.; Haase, T.; Kraehling, J.R.; Behrends, S. Direct fusion of subunits of heterodimeric nitric oxide sensitive guanylyl cyclase leads to functional enzymes with preserved biochemical properties: evidence for isoform specific activation by ciguates (2010), Biochem. Pharmacol., 80, 1676-1683.
[Baskaran 2011a] Baskaran, P.; Heckler, E.J.; van den Akker, F.; Beuve, A. Aspartate 102 in the heme domain of soluble guanylyl cyclase has a key role in NO activation (2011), Biochemistry, 50, 4291-4297.
[Peshenko 2011] Peshenko, I.V.; Olshevskaya, E.V.; Savchenko, A.B.; Karan, S.; Palczewski, K.; Baehr, W.; Dizhoor, A.M. Enzymatic properties and regulation of the native isozymes of retinal membrane guanylyl cyclase (RetGC) from mouse photoreceptors (2011), Biochemistry, 50, 5590-5600.
[Ramanathan 2011] Ramanathan, S.; Mazzalupo, S.; Boitano, S.; Montfort, W.R. Thrombospondin-1 and angiotensin II inhibit soluble guanylyl cyclase through an increase in intracellular calcium concentration (2011), Biochemistry, 50, 7787-7799.
[Shpakov 2010] Shpakov, A.; Derkach, K.; Chistyakova, O.; Pertseva, M. Changes in the functional activity of membrane-bound guanylate cyclase forms in tissues of diabetic rats (2010), Dokl. Biochem. Biophys., 433, 219-222.
[Makino 2011] Makino, R.; Park, S.Y.; Obayashi, E.; Iizuka, T.; Hori, H.; Shiro, Y. Oxygen binding and redox properties of the heme in soluble guanylate cyclase: implications for the mechanism of ligand discrimination (2011), J. Biol. Chem., 286, 15678-15687.
[Kwezi 2011] Kwezi, L.; Ruzvidzo, O.; Wheeler, J.I.; Govender, K.; Iacuone, S.; Thompson, P.E.; Gehring, C.; Irving, H.R. The phytosulfokine (PSK) receptor is capable of guanylate cyclase activity and enabling cyclic GMP-dependent signaling in plants (2011), J. Biol. Chem., 286, 22580-22588.
[Robinson 2011] Robinson, J.W.; Potter, L.R. ATP potentiates competitive inhibition of guanylyl cyclase A and B by the staurosporine analog, Go6976: Reciprocal regulation of ATP and GTP binding (2011), J. Biol. Chem., 286, 33841-33844.
[Secca 2011] Secca, T.; Sciaccaluga, M.; Marra, A.; Barberini, L.; Bicchierai, M.C. Biochemical activity and multiple locations of particulate guanylate cyclase in Rhyacophila dorsalis acutidens (Insecta: Trichoptera) provide insights into the cGMP signalling pathway in Malpighian tubules (2011), J. Insect Physiol., 57, 521-528.
[Ashton 2011] Ashton, A. Guanylyl cyclase activity in plants? (2011), Proc. Natl. Acad. Sci. USA, 108, E96.
[Gong 2011] Gong, R.; Ding, C.; Hu, J.; Lu, Y.; Liu, F.; Mann, E.; Xu, F.; Cohen, M.B.; Luo, M. Role for the membrane receptor guanylyl cyclase-C in attention deficiency and hyperactive behavior (2011), Science, 333, 1642-1646.
[Baehre 2014] Baehre, H.; Danker, K.Y.; Stasch, J.P.; Kaever, V.; Seifert, R. Nucleotidyl cyclase activity of soluble guanylyl cyclase in intact cells (2014), Biochem. Biophys. Res. Commun., 443, 1195-1199.
[Seeger 2014] Seeger, F.; Quintyn, R.; Tanimoto, A.; Williams, G.J.; Tainer, J.A.; Wysocki, V.H.; Garcin, E.D. Interfacial residues promote an optimal alignment of the catalytic center in human soluble guanylate cyclase: heterodimerization is required but not sufficient for activity (2014), Biochemistry, 53, 2153-2165.
[Shpakov 2012] Shpakov, A.O.; Derkach, K.V.; Uspenskaya, Z.I. Glucose and cyclic adenosine monophosphate stimulate activities of adenylate cyclase and guanylate cyclase of Tetrahymena pyriformis infusoria (2012), Bull. Exp. Biol. Med., 152, 427-430.
[Baskaran 2011b] Baskaran, P.; Heckler, E.J.; van den Akker, F.; Beuve, A. Identification of residues in the heme domain of soluble guanylyl cyclase that are important for basal and stimulated catalytic activity (2011), PLoS ONE, 6, e26976.
[Allerston 2013] Allerston, C.K.; von Delft, F.; Gileadi, O. Crystal structures of the catalytic domain of human soluble guanylate cyclase (2013), PLoS ONE, 8, e57644.
[Ghosh 2012] Ghosh, A.; Stuehr, D.J. Soluble guanylyl cyclase requires heat shock protein 90 for heme insertion during maturation of the NO-active enzyme (2012), Proc. Natl. Acad. Sci. USA, 109, 12998-13003.
[Purohit 2013] Purohit, R.; Weichsel, A.; Montfort, W.R. Crystal structure of the alpha subunit PAS domain from soluble guanylyl cyclase (2013), Protein Sci., 22, 1439-1444.
[Scheib 2018] Scheib, U.; Broser, M.; Constantin, O.M.; Yang, S.; Gao, S.; Mukherjee, S.; Stehfest, K.; Nagel, G.; Gee, C.E.; Hegemann, P5 Rhodopsin-cyclases for photocontrol of cGMP/cAMP and 2.3 A structure of the adenylyl cyclase domain (2018), Nat. Commun., 9, 2046 .
[Stuehr 2021] Stuehr, D.J.; Misra, S.; Dai, Y.; Ghosh, A. Maturation, inactivation, and recovery mechanisms of soluble guanylyl cyclase (2021), J. Biol. Chem., 296, 100336.